A molecular map in Homo sapiens.

Interactions:
1. RAF1 => RAF1 {phosphorylated}
2. MEK1/2 => MEK1/2 {phosphorylated} (catalysed by RAF1 {phosphorylated})
3. ERK1/2 => ERK1/2 {phosphorylated} (catalysed by MEK1/2 {phosphorylated})
4. cPLA2 {phosphorylated} => cPLA2 {phosphorylated} (catalysed by ERK1/2 {phosphorylated})
5. phosphatidylcholine => arachidonate (catalysed by cPLA2 {phosphorylated})
6. arachidonate => PGG2 (catalysed by COX-1/2)

Genes: PLA2G4A, PTGS1, PTGS2, MAPK3, MAPK1, MAP2K1, MAP2K2, RAF1

Small molecules and drugs: phosphatidylcholine, arachidonate, PGG2

Map: eicosanoids
Metabolism Regulation Maps.